Olfr1466 (MGI:MGI:3031300)
GO-CAM causal activity model. Organism: Mus musculus.

Annotated activities:
- Or5b112 acts causally upstream of or within sensory perception of smell [PMID 14611657]
- Or5b112 acts causally upstream of or within G protein-coupled receptor signaling pathway [PMID 14611657]
- Or5b112 has olfactory receptor activity [PMID 14611657]
Other statements:
- Or5b112 (located in membrane) [PMID 14611657]